MNXR198082: NAADP nicotinate-lyase (2'-phospho-cyclic-ADP-ribose-forming)

Reaction: 2'-Phospho-cyclic ADP-ribose + nicotinate = 3 H(+) + nicotinate-adenine dinucleotide phosphate
Mass and charge balanced.
Compounds:
- 2'-Phospho-cyclic ADP-ribose (MNXM1371014; keggC:C20742), C15H22N5O16P3, charge 0, SMILES N=C1C2=C3N=CN1[C@@H]1O[C@H](COP(=O)(O)OP(=O)(O)OC[C@H]4O[C@H]([C@H](OP(=O)(O)O)[C@@H]4O)N3C=N2)[C@@H](O)[C@H]1O
- nicotinate (MNXM274; chebi:32544), C6H4NO2, charge -1, SMILES O=C([O-])C1=CN=CC=C1
- H(+) (MNXM1; mnx:PROTON), H, charge 1, SMILES [H+]
- nicotinate-adenine dinucleotide phosphate (MNXM95396; chebi:75967), C21H23N6O18P3, charge -4, SMILES NC1=NC=NC2=C1N=CN2[C@@H]1O[C@H](COP(=O)([O-])OP(=O)([O-])OC[C@H]2O[C@@H]([N+]3=CC(C(=O)[O-])=CC=C3)[C@H](O)[C@@H]2O)[C@@H](O)[C@H]1OP(=O)([O-])[O-]
EC numbers: 2.4.99.20 (2'-phospho-ADP-ribosyl cyclase/2'-phospho-cyclic-ADP-ribose transferase)

The same reaction in each source database:
- KEGG R10632 (NAADP nicotinate-lyase (2'-phospho-cyclic-ADP-ribose-forming)): 2'-Phospho-cyclic ADP-ribose + Nicotinate + H+ <=> Nicotinic acid adenine dinucleotide phosphate
- ModelSEED rxn40380 (NAADP nicotinate-lyase (2'-phospho-cyclic-ADP-ribose-forming)): H+ + Niacin + 2'-Phospho-cyclic ADP-ribose = NAADP
- ModelSEED rxn47718: Niacin + 2'-phospho-cyclic ADP-ribose = NAADP
